SynGO synapse annotation of Cadm3
GO-CAM causal activity model. Organism: Rattus norvegicus.
Rationale: Figure 4a: SynCAM 3 (CADM3) in enriched in synaptic plasma membrane biochemical fractions prepared from rat forebrain at P9 (as compared to e.g. synaptosomes). Figure 5, 6: Homophilic cell adhesive interactions of SynCAM 3, and heterophilic interactions with SynCAM 4, are shown by cell-cell contact analysis in HEK293 cells. There is also a weaker interaction between SynCam 1 and 3. Figure 7: Heterophilic SynCAM binding is mediated by the first two Ig-like domains and is controlled by N-glycosylation (here shown for SynCAMs 1 and 3). Figure 9: in mixed coculture assay of HEK 293 cells expressing SynCAM 1 or 2 seeded atop dissociated hippocampal cultures, SynCAM 1 and 2 recruit presynaptic marker proteins and engage each other in adhesive neuronal complexes. While this assay was not repeated for SynCAM 3 (e.g. with SynCAM 1 or 4), it is assumed that results from HEK 293 cells in Figure 6 similarly translate to cocultures like SynCAM 1 and 2.. Experimental description: most assays used brain tissue and cultures from rats: "For affinity chromatography on SynCAM extracellular domains, rat forebrain homogenate was prepared in homogenization buffer" "Electrophysiological analysis was performed in primary hippocampal cultures prepared from embryonic day 18 (E18) to E19 Sprague Dawley rats." "The indicated subcellular fractions were prepared from rat forebrain at P9." Overexpressed proteins were mouse species: "Sequences encoding full-length SynCAM 2 (splice product 2) (Biederer, 2006), SynCAM 3 (splice product 2), and SynCAM 4 were amplified from a mouse brain cDNA library prepared at 9-11 weeks of age (Clontech #639400)." antibody: "Antibodies against SynCAM 2 (YU524) and SynCAM 3 (YU525) were raised in rabbits against the peptides CKDVKYLKEEDANRKT and CHGDQTRIQEDPNGKT, respectively, corresponding to amino acid sequences in the second Ig-like domain of the mouse proteins with an N-terminal cysteine for coupling."

Annotated activities:
1. activity of Cadm3 [cell fractionation, cell-based assay, confocal microscopy, direct assay, immunodetection assay, over expression analysis, qualitative western immunoblotting: PMID 18003830]
   part of: synaptic membrane adhesion (occurs in forebrain) [PMID 18003830]
2. activity of Cadm3 [cell fractionation, cell-based assay, confocal microscopy, direct assay, immunodetection assay, over expression analysis, qualitative western immunoblotting: PMID 18003830]
   part of: synaptic membrane adhesion (occurs in GABA-ergic synapse (part of hippocampal formation)) [PMID 18003830]
3. activity of Cadm3 [cell fractionation, cell-based assay, confocal microscopy, direct assay, immunodetection assay, over expression analysis, qualitative western immunoblotting: PMID 18003830]
   part of: synaptic membrane adhesion (occurs in glutamatergic synapse (part of hippocampal formation)) [PMID 18003830]

Gene products: Cadm3